Curated chemical-gene interactions, Comparative Toxicogenomics Database
Organism: organism not stated

The compound results in decreased susceptibility to protein:
- EGF (PMID 23064031)

Interactions in context:
- the compound inhibits the reaction [EGF protein binds to and results in increased activity of EGFR protein] (PMID 23064031)
- [the compound inhibits the reaction [EGF protein binds to and results in increased activity of EGFR protein]] which results in decreased expression of MMP9 (PMID 23064031)
- the compound inhibits the reaction [EGF protein results in increased activity of MMP9 protein] (PMID 23064031)
- the compound inhibits the reaction [EGF protein results in increased expression of FOS protein] (PMID 23064031)
- the compound inhibits the reaction [EGF protein results in increased expression of JUN protein] (PMID 23064031)
- the compound inhibits the reaction [EGF protein results in increased expression of MMP9 protein] (PMID 23064031)
- the compound inhibits the reaction [EGF protein results in increased phosphorylation of EGFR protein] (PMID 23064031)
- the compound inhibits the reaction [RTKI cpd inhibits the reaction [EGF protein results in increased activity of MMP9 protein]] (PMID 23064031)
- the compound inhibits the reaction [RTKI cpd inhibits the reaction [EGF protein results in increased expression of MMP9 protein]] (PMID 23064031)
- the compound inhibits the reaction [Wortmannin inhibits the reaction [EGF protein results in increased activity of MMP9 protein]] (PMID 23064031)
- the compound inhibits the reaction [Wortmannin inhibits the reaction [EGF protein results in increased expression of MMP9 protein]] (PMID 23064031)

Compound: naphtho(1,2-b)furan-4,5-dione (MeSH C073873)
